Pathway: glycine biosynthesis
Organism: Prochlorococcus marinus (strain NATL2A)

Class: Amino-acid biosynthesis

Sub-pathway: glycine from L-serine
Step 1 of 1: Serine hydroxymethyltransferase, gene glyA (PMN2A_1624), UniProt Q46HB6, EC 2.1.2.1
  (6R)-5,10-methylene-5,6,7,8-tetrahydrofolate + glycine + H2O = (6S)-5,6,7,8-tetrahydrofolate + L-serine [RHEA:15481]
  Cofactors: pyridoxal 5'-phosphate
  Location: Cytoplasm
  Evidence for the pathway: by sequence model
